Curated lipid reactions of one Homo sapiens enzyme (SwissLipids):

1. 1,2-diacyl-sn-glycero-3-phospho-1D-myo-inositol => 1,2-diacyl-sn-glycero-3-phospho-1D-myo-inositol (RHEA:38692)

Together, these records describe PITPNM1 (Membrane-associated phosphatidylinositol transfer protein 1, O00562), Homo sapiens.